Tyrosine aminotransferase (gene TAT, UniProt A1L4G7, HMDBP08978, locus 16q22.1)

Organism: Homo sapiens
Type: enzyme
General function: Involved in 1-aminocyclopropane-1-carboxylate synthase activity
Domains: Aminotran_1_2 (PF00155), TAT_ubiq (PF07706)

Reactions
reaction R00734 (experimental data)
reaction R00694 (experimental data)
reaction R07396 (experimental data)

Associated metabolites
Pyridoxal 5'-phosphate

Gene Ontology
Function: 1-aminocyclopropane-1-carboxylate synthase activity; transaminase activity; l-tyrosine aminotransferase activity; l-tyrosine:2-oxoglutarate aminotransferase activity; carbon-sulfur lyase activity; pyridoxal phosphate binding; cofactor binding; transferase activity, transferring nitrogenous groups; lyase activity; transferase activity; binding; catalytic activity
Process: cellular amino acid catabolic process; aromatic amino acid family catabolic process; aromatic amino acid family metabolic process; cellular amino acid metabolic process; cellular amino acid and derivative metabolic process; biosynthetic process; cellular metabolic process; metabolic process

References
PMID 15489334